Ticagrelor Action Pathway (SMP0126465, PW128064)

Organism: Homo sapiens
Category: Drug Action

Summary
Ticagrelor also known via brand names Brilinta or Brilique, is a platelet inhibitor used to prevent infarction, stroke or cardiovascular death. Once administered orally it travels to the bloodstream and acts on platelets' P2Y receptors which inhibits the formation of thromboses. An activated P2Y receptor couples with guanine nucleotide-binding protein subunit i2 that inhibits adenylyl cyclase. By inhibiting adenylyl cyclase, it stops the formation of cAMP, leading to a stop of calcium efflux causing platelet aggregation and activation. Grapefruit products should be avoided as it inhibits the CYP3A4 metabolism of ticagrelor and cause an increase in the drug which may lead to an overdose. Herbs and supplements with anticoagulant and antiplatelet activity should be avoided such as garlic, ginger, bilberry, danshen, piracetam and ginkgo biloba. St. John's Wort induces the CYP3A4 metabolism of the drug and will reduce its efficacy and concentration.

Proteins
P2Y purinoceptor 12 (P2RY12, Q9H244); Adenylate cyclase

Genes in the diagram
GNAI1, ADCY10

Compounds and other labels in the diagram
Activation; Adenosine diphosphate; Calcium; Magnesium; Protein; Ticagrelor

References
PMID 16476694, PMID 17980251, PMID 17243942, PMID 11196645, PMID 11104774, PMID 11502873, PMID 11230166, PMID 14702039, PMID 12853948, PMID 11423534